Pcdhgb5
Organism: Mus musculus

Ligands in cell-cell communication lists:
Pcdhgb5: listed by CellChatDB v2, ConnectomeDB2025; PCDH signalling; cell-cell contact; PMID 35253643, 32694982, 25171406